Organism: Saccharophagus degradans (strain 2-40 / ATCC 43961 / DSM 17024)

Sub-pathway: L-histidine from 5-phospho-alpha-D-ribose 1-diphosphate
Step 1 of 9: ATP phosphoribosyltransferase, gene hisG (Sde_3169), UniProt Q21FV3, EC 2.4.2.17
  1-(5-phospho-beta-D-ribosyl)-ATP + diphosphate = 5-phospho-alpha-D-ribose 1-diphosphate + ATP [RHEA:18473]
  Location: Cytoplasm
  Evidence for the pathway: by sequence model
Step 1 of 9: ATP phosphoribosyltransferase regulatory subunit, gene hisZ (Sde_2662), UniProt Q21HA7
  Location: Cytoplasm
  Function: Required for the first step of histidine biosynthesis. May allow the feedback regulation of ATP phosphoribosyltransferase activity by histidine.
  Evidence for the pathway: by sequence model
Step 2 of 9: Phosphoribosyl-ATP pyrophosphatase, gene hisE (Sde_3223), UniProt Q21FP9, EC 3.6.1.31
  1-(5-phospho-beta-D-ribosyl)-ATP + H2O = 1-(5-phospho-beta-D-ribosyl)-5'-AMP + diphosphate + H(+) [RHEA:22828]
  Location: Cytoplasm
  Evidence for the pathway: by sequence model
Step 3 of 9: Phosphoribosyl-AMP cyclohydrolase, gene hisI (Sde_3222), UniProt Q21FQ0, EC 3.5.4.19
  1-(5-phospho-beta-D-ribosyl)-5'-AMP + H2O = 1-(5-phospho-beta-D-ribosyl)-5-[(5-phospho-beta-D-ribosylamino)methylideneamino]imidazole-4-carboxamide [RHEA:20049]
  Cofactors: Mg(2+), Zn(2+)
  Location: Cytoplasm
  Function: Catalyzes the hydrolysis of the adenine ring of phosphoribosyl-AMP.
  Evidence for the pathway: by sequence model
Step 4 of 9: 1-(5-phosphoribosyl)-5-[(5-phosphoribosylamino)methylideneamino] imidazole-4-carboxamide isomerase, gene hisA (Sde_0489), UniProt Q21NH6, EC 5.3.1.16
  1-(5-phospho-beta-D-ribosyl)-5-[(5-phospho-beta-D-ribosylamino)methylideneamino]imidazole-4-carboxamide = 5-[(5-phospho-1-deoxy-D-ribulos-1-ylimino)methylamino]-1-(5-phospho-beta-D-ribosyl)imidazole-4-carboxamide [RHEA:15469]
  Location: Cytoplasm
  Evidence for the pathway: by sequence model
Step 5 of 9: Imidazole glycerol phosphate synthase subunit HisF, gene hisF (Sde_0490), UniProt Q21NH5, EC 4.3.2.10
  5-[(5-phospho-1-deoxy-D-ribulos-1-ylimino)methylamino]-1-(5-phospho-beta-D-ribosyl)imidazole-4-carboxamide + L-glutamine = D-erythro-1-(imidazol-4-yl)glycerol 3-phosphate + 5-amino-1-(5-phospho-beta-D-ribosyl)imidazole-4-carboxamide + L-glutamate + H(+) [RHEA:24793]
  Location: Cytoplasm
  Function: IGPS catalyzes the conversion of PRFAR and glutamine to IGP, AICAR and glutamate. The HisF subunit catalyzes the cyclization activity that produces IGP and AICAR from PRFAR using the ammonia provided by the HisH subunit.
  Evidence for the pathway: by sequence model
Step 6 of 9: Imidazoleglycerol-phosphate dehydratase, gene hisB (Sde_0487), UniProt Q21NH8, EC 4.2.1.19
  D-erythro-1-(imidazol-4-yl)glycerol 3-phosphate = 3-(imidazol-4-yl)-2-oxopropyl phosphate + H2O [RHEA:11040]
  Location: Cytoplasm
  Evidence for the pathway: by sequence model

Pathway: L-histidine biosynthesis (amino-acid biosynthesis) in Saccharophagus degradans (strain 2-40 / ATCC 43961 / DSM 17024).
